Biosynthesis/ acquisition of amino acids (part 1 of 2)

Organism: Bacillus subtilis 168
Source: SubtiWiki functional category

Genes and their functions (part 1 of 2):
- aimA (BSU_02120): low affinity uptake of serine, glutamate, asparagine, glycine, alanine, and beta-alanine
   product: amino acid importer A
   reaction: uptake of serine [PMID 32743959], glutamate [PMID 33481774], asparagine [PMID 38193659], glycine [PMID 38470260], diaminopropionate [PMID 38470260], alanine [PMID 38470260], and beta-alanine [PMID 38470260] (symport with H+)
   kinetics: KS for glutamate:; - 3.2 mM (at external KCl concentration of 0.1 mM) [PMID 33481774]; - 2.3 mM (at external KCl concentration of 5 mM) [PMID 33481774]
   localization: membrane [PMID 18763711]
- alsT (BSU_18120): uptake of glutamine
   product: putative glutamine transporter
   localization: cell membrane (according to Swiss-Prot), membrane [PMID 18763711]
- glnA (BSU_17460): glutamine biosynthesis, control of tnrA and glnR activity
   product: glutamine synthetase, trigger enzyme
   EC: 6.3.1.2
   reaction: ATP + L-glutamate + NH4+ => ADP + H+ + L-glutamine + phosphate (according to UniProt)
   cofactors: Mg2+
   effectors: feedback inhibition by glutamine, glutamine binds the entrance site for glutamate; activity is inhibited upon interaction with tnrA [PMID 23535029]
   kinetics: K(M) for: Glu: 27 mM, ATP: 2.4 mM, ammonium: 0.18 mM; v(max): 3.7 mol/min/mg
   modification: phosphorylated on ser/ thr/ tyr [PMID 16493705]; in vitro phosphorylated by prkC on Thr-26, Thr-147, Ser-207, and Thr-286 [PMID 20389117]
   localization: cytoplasm (according to Swiss-Prot)
- glnH (BSU_27440): glutamine uptake
   product: glutamine ABC transporter (binding protein)
   localization: attached to the membrane via glnM-glnP [PMID 10092453]
- glnK (BSU_02440): regulation of the glsA-glnT operon
   product: two-component sensor kinase
   reaction: autophosphorylation, phosphorylation of glnL; ATP + protein L-histidine => ADP + protein N-phospho-L-histidine (according to UniProt)
   modification: autophosphorylation on a His residue
   localization: cell membrane (according to UniProt)
- glnL (BSU_02450): regulation of the glsA-glnT operon
   product: two-component response regulator
   effectors: phosphorylation likely affects DNA-binding activity
   modification: phosphorylated by glnK on an Asp residue
   localization: cytoplasm (according to Swiss-Prot)
- glnM (BSU_27450): glutamine uptake
   product: glutamine ABC transporter (membrane protein)
   localization: cell membrane [PMID 10092453]
- glnP (BSU_27460): glutamine uptake
   product: glutamine ABC transporter (membrane protein)
   localization: cell membrane [PMID 10092453]
- glnQ (BSU_27430): glutamine uptake
   product: glutamine ABC transporter (ATP-binding protein)
   localization: attached to the membrane via glnM-glnP [PMID 10092453]
- glnR (BSU_17450): regulation of glutamine synthesis
   product: transcription repressor (MerR family)
   cofactors: feedback-inhibited glnA [PMID 18195355]
   effectors: activity is enhanced upon interaction of the C-terminal domain with glnA [PMID 18331450]
- glnT (BSU_02420): glutamine uptake
   product: glutamine transporter (proton symport)
   localization: cell membrane (according to UniProt)
- gltA (BSU_18450): glutamate biosynthesis and control of glutamate degradation
   product: glutamate synthase (large subunit)
   EC: 1.4.1.13
   reaction: 2 L-glutamate + NADP+ => 2-oxoglutarate + H+ + L-glutamine + NADPH (according to UniProt); binding to gudB to inhibit glutamate degradation in the absence of glutamate [PMID 34931064]
   cofactors: one 3Fe-4S cluster [PMID 29292548]; FMN [PMID 34931064]
   modification: phosphorylated on Arg-904 AND/OR Arg-914 [PMID 22517742]
   localization: membrane associated [PMID 18763711], cytoplasm (according to UniProt)
- gltB (BSU_18440): glutamate biosynthesis
   product: glutamate synthase (small subunit)
   EC: 1.4.1.13
   reaction: 2 L-glutamate + NADP+ => 2-oxoglutarate + H+ + L-glutamine + NADPH (according to UniProt)
   cofactors: two 4Fe-4S clusters reference
   localization: cytoplasm (according to Swiss-Prot)
- gltC (BSU_18460): regulation of the glutamate synthase operon (gltA-gltB)
   product: transcriptional regulator (LysR family)
   reaction: transcription activation of the gltA-gltB operon [PMID 2548995]
   effectors: 2-oxoglutarate stimulates transcription activation, glutamate inhibits transcription activation [PMID 17134717]
- gltT (BSU_10220): glutamate and aspartate uptake
   product: major Na+-coupled glutamate/ aspartate symport protein
   reaction: uptake of glutamate and aspartate; uptake of glyphosate and glufosinate [PMID 30666812]
   effectors: aspartate uptake is competitively inhibited by glutamate [PMID 29995990]
   kinetics: Km values: 37 +/- 5 µM for glutamate, 41 +/- 9 µM for aspartate [PMID 25344233]; KS for glutamate:; - 300 nM (at external KCl concentration of 0.1 mM) [PMID 33481774]; - 60 nM (at external KCl concentration of 5 mM) [PMID 33481774]
   localization: cell membrane [PMID 18763711]
- nrgA (BSU_36510): ammonium uptake
   product: ammonium transporter
   localization: cell membrane (according to UniProt),  membrane
- nrgB (BSU_36520): regulation of ammonium uptake
   product: nitrogen-regulated PII protein
   localization: cell membrane, via nrgA [PMID 14600241]
- tnrA (BSU_13310): regulation of nitrogen assimilation
   product: transcription activator/ repressor (MerR family)
   effectors: feedback-inhibited glnA prevents tnrA from DNA binding
   localization: membrane-associated via nrgA-nrgB under conditions of poor nitrogen supply [PMID 21435182]
- proA (BSU_13130): biosynthesis of proline
   product: glutamate-5-semialdehyde dehydrogenase
   EC: 1.2.1.41
   reaction: L-glutamate 5-semialdehyde + NADP+ + phosphate => H+ + L-glutamyl 5-phosphate + NADPH (according to UniProt)
   localization: cytoplasm (according to Swiss-Prot)
- proB (BSU_13120): biosynthesis of proline
   product: glutamate 5-kinase
   EC: 2.7.2.11
   reaction: ATP + L-glutamate => ADP + L-glutamyl 5-phosphate (according to UniProt)
   effectors: the enzymatic activity is feedback-inhibited by proline {PubMed|16958849}}
   localization: cytoplasm (according to Swiss-Prot)
- proG (BSU_12910): biosynthesis of proline
   product: 1-pyrroline-5-carboxylate dehydrogenase
   EC: 1.5.1.2
   reaction: 1-pyrroline-5-carboxylate + NADPH + H+ => L-proline + NADP+ [PMID 28824574]; L-proline + NADP+ => 1-pyrroline-5-carboxylate + 2 H+ + NADPH (according to UniProt); L-proline + NAD+ => 1-pyrroline-5-carboxylate + 2 H+ + NADH (according to UniProt)
   cofactors: NADPH [PMID 28824574]
   effectors: feedback-inhibited by proline [PMID 28824574]
   localization: cytoplasm (according to Swiss-Prot)
- proH (BSU_18480): osmoadaptive de novo production of proline
   product: pyrroline-5-carboxylate reductase
   EC: 1.5.1.2
   reaction: 1-pyrroline-5-carboxylate + NAD(P)H + H+ => L-proline + NAD(P)+ [PMID 28824574]
   cofactors: NADPH [PMID 28824574]
   effectors: feedback-inhibited by proline [PMID 28824574]
   localization: cytoplasm (according to Swiss-Prot)
- proI (BSU_23800): biosynthesis of proline
   product: pyrroline-5-carboxylate reductase
   EC: 1.5.1.2
   reaction: 1-pyrroline-5-carboxylate + NADPH + H+ => L-proline + NADP+, activity is biologically not relevant [PMID 28824574]
   cofactors: NADPH [PMID 28824574]
- proJ (BSU_18470): osmoadaptive de novo production of proline
   product: glutamate 5-kinase
   EC: 2.7.2.11
   reaction: ATP + L-glutamate => ADP + L-glutamyl 5-phosphate (according to UniProt)
- putP (BSU_03220): proline uptake
   product: high affinity proline permease
   reaction: uptake of proline coupled to the uptake of sodium ions
   localization: cell membrane (according to UniProt)
- ahrC (BSU_24250): transcriptional regulator of arginine metabolic genes
   product: transcriptional regulator (ArgR family)
   reaction: transcriptional activator/ repressor of genes involved in arginine metabolism
   cofactors: L-arginine is the co-factor required for transcription repression/ activation [PMID 18007040]
   effectors: L-arginine is the co-factor required for transcription repression/ activation [PMID 18007040]
   localization: Cytoplasm
- argB (BSU_11210): biosynthesis of arginine
   product: N-acetylglutamate 5-phosphotransferase (a.k.a. acetylglutamate kinase)
   EC: 2.7.2.8
   reaction: ATP + N-acetyl-L-glutamate => ADP + N-acetyl-L-glutamyl 5-phosphate (according to UniProt)
   localization: cytoplasm (according to Swiss-Prot)
- argC (BSU_11190): biosynthesis of arginine
   product: N-acetyl-g-glutamyl-phosphate reductase
   EC: 1.2.1.38
   reaction: N-acetyl-L-glutamate 5-semialdehyde + NADP+ + phosphate => H+ + N-acetyl-L-glutamyl 5-phosphate + NADPH (according to UniProt)
   localization: cytoplasm (according to Swiss-Prot)
- argD (BSU_11220): biosynthesis of arginine
   product: acetylornithine transaminase
   EC: 2.6.1.11
   reaction: 2-oxoglutarate + N2-acetyl-L-ornithine => L-glutamate + N-acetyl-L-glutamate 5-semialdehyde (according to UniProt)
   cofactors: PLP (according to UniProt)
   localization: cytoplasm (according to Swiss-Prot)
- argF (BSU_11250): biosynthesis of arginine
   product: ornithine carbamoyltransferase
   EC: 2.1.3.3
   reaction: carbamoyl-P + L-ornithine => H+ + L-citrulline + phosphate (according to UniProt)
   effectors: inhibited at high ornithine concentrations, inhibition is enhanced by interaction with rocF in the presence of exogenous arginine (1 mM) [PMID 4216455]
   localization: cytoplasm (according to Swiss-Prot)
- argG (BSU_29450): biosynthesis of arginine
   product: argininosuccinate synthase, reversible
   EC: 6.3.4.5
   reaction: ATP + L-aspartate + L-citrulline => 2-(N-L-arginino)succinate + AMP + diphosphate + H+ (according to UniProt)
   modification: S-cysteinylation after diamide stress (C187) [PMID 17611193]; phosphorylated on Arg-262 [PMID 22517742]
   localization: cytoplasm (according to Swiss-Prot)
- argH (BSU_29440): biosynthesis of arginine
   product: argininosuccinate lyase
   EC: 4.3.2.1
   reaction: 2-(Nω-L-arginino)succinate => fumarate + L-arginine (according to UniProt)
   localization: cytoplasm (according to Swiss-Prot)
- argJ (BSU_11200): biosynthesis of arginine
   product: N-acetylglutamate synthase
   EC: 2.3.1.35
   reaction: L-glutamate + N2-acetyl-L-ornithine => L-ornithine + N-acetyl-L-glutamate (according to UniProt); acetyl-CoA + L-glutamate => CoA + H+ + N-acetyl-L-glutamate (according to UniProt)
   modification: ArgJ has been shown to be synthesized as a precursor protein that undergoes proteolytic cleavage, leading to the formation of α and β subunits that assemble into heterodimeric or heterotetrameric molecules. [PMID 11320085]
   localization: cytoplasm (according to Swiss-Prot)
- artP (BSU_23980): arginine uptake
   product: high affinity arginine ABC transporter (binding protein)
   reaction: binding of extracellular arginine
   localization: attached to the membrane via artQ [PMID 10092453]; extracellular (signal peptide) [PMID 18957862], membrane [PMID 18763711]
- artQ (BSU_23970): arginine uptake
   product: high affinity arginine ABC transporter (permease)
   reaction: transport of arginine
   localization: cell membrane [PMID 18763711]
- artR (BSU_23960): arginine uptake
   product: high affinity arginine ABC transporter (ATP-binding protein)
   localization: cell membrane (via artQ)
- carA (BSU_11230): biosynthesis of arginine
   product: carbamoyl-P transferase (arginine) (subunit A)
   EC: 6.3.5.5
   reaction: 2 ATP + H2O + bicarbonate + L-glutamine => 2 ADP + carbamoyl-P + 2 H+ + L-glutamate + phosphate (according to UniProt)
- carB (BSU_11240): biosynthesis of arginine
   product: carbamoyl-P transferase (arginine) (subunit B)
   EC: 6.3.5.5
   reaction: 2 ATP + H2O + bicarbonate + L-glutamine => 2 ADP + carbamoyl-P + 2 H+ + L-glutamate + phosphate (according to UniProt)
- rocC (BSU_37760): arginine, ornithine and citrulline uptake
   product: major transporter for arginine
   reaction: uptake of arginine [PMID 38483038]
   localization: cell membrane (according to UniProt)
- rocE (BSU_40330): arginine, ornithine and citrulline uptake
   product: amino acid permease
   localization: cell membrane (according to UniProt),  membrane associated [PMID 18763711]
- sr1 (BSU_14629): control of arginine metabolism, glycolysis, and sporulation
   product: small regulatory RNA, regulatory peptide
   reaction: hybridizes to ahrC and kinA mRNA and inhibits ahrC and kinA translation [PMID 34478554, 17020585]; Interactions; ahrC mRNA-sr1 RNA [PMID 20444087]; kinA mRNA-sr1 RNA [PMID 34478554]; csrA-sr1 RNA to promote base pairing between the sr1 RNA and the ahrC mRNA and to control arginine metabolism [PMID 31043113]; The peptide
- aimA (BSU_02120): low affinity uptake of serine, glutamate, asparagine, glycine, alanine, and beta-alanine
   product: amino acid importer A
   reaction: uptake of serine [PMID 32743959], glutamate [PMID 33481774], asparagine [PMID 38193659], glycine [PMID 38470260], diaminopropionate [PMID 38470260], alanine [PMID 38470260], and beta-alanine [PMID 38470260] (symport with H+)
   kinetics: KS for glutamate:; - 3.2 mM (at external KCl concentration of 0.1 mM) [PMID 33481774]; - 2.3 mM (at external KCl concentration of 5 mM) [PMID 33481774]
   localization: membrane [PMID 18763711]
- asnB (BSU_30540): control of peptidoglycan hydrolysis
   product: asparagine synthetase (glutamine-hydrolysing)
   EC: 6.3.5.4
   reaction: ATP + H2O + L-aspartate + L-glutamine => AMP + diphosphate + H+ + L-asparagine + L-glutamate (according to UniProt); amidation of meso-diaminopimelic (mDAP) acid in peptidoglycan [PMID 28317238]
   essential: yes
- asnH (BSU_39920): biosynthesis of asparagine
   product: asparagine synthetase (glutamine-hydrolysing)
   EC: 6.3.5.4
   reaction: ATP + H2O + L-aspartate + L-glutamine => AMP + diphosphate + H+ + L-asparagine + L-glutamate (according to UniProt)
- asnO (BSU_10790): biosynthesis of asparagine
   product: asparagine synthetase (glutamine-hydrolysing)
   EC: 6.3.5.4
   reaction: ATP + H2O + L-aspartate + L-glutamine => AMP + diphosphate + H+ + L-asparagine + L-glutamate (according to UniProt)
- aspB (BSU_22370): biosynthesis of aspartate
   product: aspartate transaminase
   EC: 2.6.1.1
   reaction: 2-oxoglutarate + L-aspartate => L-glutamate + oxaloacetate (according to UniProt)
   cofactors: PLP
   localization: cytoplasm (according to Swiss-Prot)
- bcaP (BSU_09460): uptake of branched-chain amino acids, threonine, serine, and asparagine
   product: amino acid transporter
   reaction: high affinity uptake of isoleucine and valine [PMID 25645558], (symport with H+); uptake of threonine [PMID 32743959], (symport with H+); uptake of serine [PMID 32743959], (symport with H+); uptake of asparagine [PMID 38193659], (symport with H+); uptake of diaminopropionic acid [PMID 38470260], (symport with H+)
   localization: cell membrane [PMID 18763711]
- yveA (BSU_34470): unknown
   product: similar to aspartate/ glutamate transporter
   localization: cell membrane (according to UniProt)
- aimB (BSU_02060): uptake of threonine and serine
   product: amino acid permease
   reaction: uptake of threonine and serine [PMID 32743959], (symport with H+); uptake of diaminopropionate [PMID 38470260], (symport with H+)
   localization: cell membrane (according to UniProt)
- asd (BSU_16750): biosynthesis of threonine, lysine, dipicolic acid, peptidoglycan
   product: aspartate-semialdehyde dehydrogenase
   EC: 1.2.1.11
   reaction: L-aspartate 4-semialdehyde + NADP+ + phosphate => 4-phospho-L-aspartate + H+ + NADPH (according to UniProt)
   modification: phosphorylation on Ser-98 AND Tyr-146 [PMID 17218307]
   essential: yes
- bcaP (BSU_09460): uptake of branched-chain amino acids, threonine, serine, and asparagine
   product: amino acid transporter
   reaction: high affinity uptake of isoleucine and valine [PMID 25645558], (symport with H+); uptake of threonine [PMID 32743959], (symport with H+); uptake of serine [PMID 32743959], (symport with H+); uptake of asparagine [PMID 38193659], (symport with H+); uptake of diaminopropionic acid [PMID 38470260], (symport with H+)
   localization: cell membrane [PMID 18763711]
- dapA (BSU_16770): biosynthesis of lysine and peptidoglycan
   product: dihydrodipicolinate synthase
   EC: 4.2.1.52
   reaction: L-aspartate 4-semialdehyde + pyruvate => (2S,4S)-4-hydroxy-2,3,4,5-tetrahydrodipicolinate + H+ + H2O (according to UniProt)
   localization: cytoplasm (according to Swiss-Prot)
   essential: yes
- dapB (BSU_22490): biosynthesis of lysine and peptidoglycan
   product: dihydrodipicolinate reductase (NADPH)
   EC: 1.3.1.26
   reaction: (S)-2,3,4,5-tetrahydrodipicolinate + H2O + NAD+ => (2S,4S)-4-hydroxy-2,3,4,5-tetrahydrodipicolinate + H+ + NADH (according to UniProt); (S)-2,3,4,5-tetrahydrodipicolinate + H2O + NADP+ => (2S,4S)-4-hydroxy-2,3,4,5-tetrahydrodipicolinate + H+ + NADPH (according to UniProt)
   cofactors: NADP+
   essential: yes
- dapF (BSU_32170): biosynthesis of lysine and peptidoglycan
   product: diaminopimelate epimerase
   EC: 5.1.1.7
   reaction: LL-2,6-diaminoheptanedioate => meso-2,6-diaminopimelate (according to UniProt)
   localization: cytoplasm (according to Swiss-Prot)
   essential: yes
- dapG (BSU_16760): biosynthesis of lysine and peptidoglycan
   product: aspartokinase I (alpha and beta subunits)
   EC: 2.7.2.4
   reaction: ATP + L-aspartate => 4-phospho-L-aspartate + ADP (according to UniProt)
   effectors: inhibited by diaminopimelic acid [PMID 2152900]
   essential: yes
- hom (BSU_32260): biosynthesis of methionine and threonine
   product: homoserine dehydrogenase (NADPH)
   EC: 1.1.1.3
   reaction: L-aspartate 4-semialdehyde + NAD(P)H+H+ => L-homoserine + NAD(P)+ [PMID 6786715]
   cofactors: NADPH [PMID 6786715]
- lysA (BSU_23380): biosynthesis of lysine
   product: diaminopimelate decarboxylase
   EC: 4.1.1.20
   reaction: H+ + meso-2,6-diaminopimelate => CO2 + L-lysine (according to UniProt)
   cofactors: PLP (according to UniProt)
- lysC (BSU_28470): biosynthesis of lysine
   product: aspartokinase II (alpha and beta subunits)
   EC: 2.7.2.4
   reaction: ATP + L-aspartate => 4-phospho-L-aspartate + ADP (according to UniProt)
   effectors: feedback inhibition by lysine [PMID 15033471]
   localization: cytoplasm (according to UniProt)
- patA (BSU_14000): biosynthesis of lysine and peptidoglycan
   product: aminotransferase
   EC: 2.6.1.-
   reaction: N-acetyl-2-amino-6-ketopimelate - N-acetyl-L,L-2,6-diaminopimelate [PMID 24261876]; 2-oxoglutarate + N-acetyl-LL-2,6-diaminoheptanedioate => L-2-acetamido-6-oxoheptanedioate + L-glutamate (according to UniProt)
   cofactors: PLP
   localization: cytoplasm (according to Swiss-Prot)
   essential: yes
- thrB (BSU_32240): biosynthesis of threonine
   product: homoserine kinase
   EC: 2.7.1.39
   reaction: ATP + L-homoserine => ADP + H+ + O-phospho-L-homoserine (according to UniProt)
   localization: cytoplasm (according to Swiss-Prot)
- thrC (BSU_32250): biosynthesis of threonine
   product: threonine synthase
   EC: 4.2.3.1
   reaction: O-phospho-L-homoserine + H2O => L-threonine + phosphate (according to UniProt); has additional threonine dehydratase activity [PMID 27260660]
   cofactors: PLP
- thrD (BSU_03790): biosynthesis of threonine
   product: aspartokinase III
   EC: 2.7.2.4
   reaction: ATP + L-aspartate => 4-phospho-L-aspartate + ADP (according to UniProt)
   effectors: inhibited by the simultaneous presence of threonine and lysine [PMID 11471740]
- thrR (BSU_27910): control of threonine biosynthesis
   product: transcription repressor of threonine biosynthetic genes
   reaction: control of the threonine biosynthetic genes (hom-thrC-thrB and thrD) [PMID 27260660]
   effectors: lysine and cysteine (indirectly) inhibit DNA-binding activity of ThrR [PMID 27260660]
- ykuR (BSU_14190): biosynthesis of lysine and peptidoglycan
   product: N-acetyl-diaminopimelate deacetylase
   EC: 3.5.1.47
   reaction: N-acetyl-LL-2,6-diaminopimelate + H2O -→ acetate + LL-2,6-diaminopimelate [PMID 24261876]
   localization: forms uniformly distributed foci in the cytoplasm [PMID 24261876]
   essential: yes
- yvsH (BSU_33330): uptake of lysine
   product: putative lysine transporter
   localization: cell membrane [PMID 18763711]
- ykuQ (BSU_14180): biosynthesis of lysine and peptidoglycan
   product: tetrahydrodipicolinate acetylase
   EC: 2.3.1.89
   reaction: (S)-2,3,4,5-tetrahydrodipicolinate + acetyl-CoA + H2O => CoA + L-2-acetamido-6-oxoheptanedioate (according to UniProt)
   essential: yes
- aimA (BSU_02120): low affinity uptake of serine, glutamate, asparagine, glycine, alanine, and beta-alanine
   product: amino acid importer A
   reaction: uptake of serine [PMID 32743959], glutamate [PMID 33481774], asparagine [PMID 38193659], glycine [PMID 38470260], diaminopropionate [PMID 38470260], alanine [PMID 38470260], and beta-alanine [PMID 38470260] (symport with H+)
   kinetics: KS for glutamate:; - 3.2 mM (at external KCl concentration of 0.1 mM) [PMID 33481774]; - 2.3 mM (at external KCl concentration of 5 mM) [PMID 33481774]
   localization: membrane [PMID 18763711]
- aimB (BSU_02060): uptake of threonine and serine
   product: amino acid permease
   reaction: uptake of threonine and serine [PMID 32743959], (symport with H+); uptake of diaminopropionate [PMID 38470260], (symport with H+)
   localization: cell membrane (according to UniProt)
- bcaP (BSU_09460): uptake of branched-chain amino acids, threonine, serine, and asparagine
   product: amino acid transporter
   reaction: high affinity uptake of isoleucine and valine [PMID 25645558], (symport with H+); uptake of threonine [PMID 32743959], (symport with H+); uptake of serine [PMID 32743959], (symport with H+); uptake of asparagine [PMID 38193659], (symport with H+); uptake of diaminopropionic acid [PMID 38470260], (symport with H+)
   localization: cell membrane [PMID 18763711]
- glyA (BSU_36900): biosynthesis of glycine
   product: serine hydroxymethyltransferase
   EC: 2.1.2.1
   reaction: (6R)-5,10-methylene-5,6,7,8-tetrahydrofolate + glycine + H2O => (6S)-5,6,7,8-tetrahydrofolate + L-serine (according to UniProt); generation of 5-formyl-THF as a side product
   cofactors: PLP (according to UniProt)
   modification: phosphorylated on ser/ thr/ tyr [PMID 16493705], [PMID 17726680]
   localization: cytoplasm (according to Swiss-Prot)
- serA (BSU_23070): biosynthesis of serine
   product: phosphoglycerate dehydrogenase
   EC: 1.1.1.95
   reaction: 3-phospho-D-glycerate + NAD+ => 3-phosphooxypyruvate + H+ + NADH (according to UniProt); (R)-2-hydroxyglutarate + NAD+ => 2-oxoglutarate + H+ + NADH (according to UniProt)
   modification: S-cysteinylation after diamide stress (C410)[PMID 17611193]; active site Cys410 is S-bacillithiolated by NaOCl stress in B. subtilis and other Bacillus species [PMID 21749987] [PMID 22938038]
   localization: membrane [PMID 18763711]
- serB (BSU_28940): biosynthesis of serine
   product: phosphoserine phoshatase
   reaction: phosphoserine - serine + phosphate [PMID 28189581]
- serC (BSU_10020): biosynthesis of serine
   product: 3-phosphoserine aminotransferase
   EC: 2.6.1.52
   reaction: 2-oxoglutarate + O-phospho-L-serine => 3-phosphooxypyruvate + L-glutamate (according to UniProt); 2-oxoglutarate + 4-(phosphooxy)-L-threonine => (R)-3-hydroxy-2-oxo-4-phosphooxybutanoate + L-glutamate (according to UniProt)
   cofactors: PLP
   localization: cytoplasm (according to Swiss-Prot)
- yrbD (BSU_27810): uptake of alanine
   product: sodium/proton-dependent alanine transporter
- ascR (BSU_29400): regulation of sulphur metabolism
   product: alkyl-sulphur catabolism regulator, transcriptional activator (LysR family)
- cysE (BSU_00930): biosynthesis of cysteine
   product: serine O-acetyltransferase
   EC: 2.3.1.30
   reaction: acetyl-CoA + L-serine => CoA + O-acetyl-L-serine (according to UniProt)
   localization: cytoplasm (according to UniProt)
- cysK (BSU_00730): biosynthesis of cysteine, control of cymR activity
   product: cysteine synthase
   EC: 2.5.1.47
   reaction: O(3)-acetyl-L-serine + H2S => L-cysteine + acetate (according to UniProt)
   cofactors: PLP (according to Swiss-Prot)
   localization: cytoplasm (according to UniProt)
- mccA (BSU_27260): methionine-to-cysteine conversion
   product: O-acetylserine-thiol-lyase
   reaction: L-homocysteine + O-acetyl-L-serine => acetate + H+ + L,L-cystathionine (according to UniProt)
   cofactors: PLP (according to UniProt)
   localization: cytoplasm (according to UniProt)
- mccB (BSU_27250): methionine-to-cysteine conversion
   product: cystathionine lyase/ homocysteine gamma-lyase
   EC: 4.4.1.1
   reaction: H2O + L,L-cystathionine => 2-oxobutanoate + L-cysteine + NH4+ (according to UniProt); H2O + L-homocysteine => 2-oxobutanoate + H+ + hydrogen sulfide + NH4+ (according to UniProt)
   cofactors: PLP (according to UniProt)
   localization: cytoplasm (according to UniProt)
- tcyA (BSU_03610): cystine uptake
   product: cystine and diaminopimelate ABC transporter (binding protein)
   reaction: uptake of cystine and diaminopimelate [PMID 29995990]
   localization: attached to the membrane via tcyB [PMID 10092453]
- tcyB (BSU_03600): cystine and diaminopimelate uptake
   product: cystine and diaminopimelate ABC transporter (permease), membrane protein
   reaction: uptake of cystine and diaminopimelate [PMID 29995990]
   localization: membrane protein [PMID 10092453, 18763711]

Parent categories: Metabolism > Amino acid/ nitrogen metabolism

Sub-categories: Biosynthesis/ acquisition of histidine; Biosynthesis/ acquisition of glutamate/ glutamine/ ammonium assimilation; Biosynthesis/ acquisition of methionine/ S-adenosylmethionine; Biosynthesis/ acquisition of methionine/ S-adenosylmethionine/ based on similarity; Biosynthesis/ acquisition of branched-chain amino acids; Biosynthesis/ acquisition of aromatic amino acids; Biosynthesis/acquisition of L- and D-alanine; Biosynthesis/ acquisition of proline; Biosynthesis/ acquisition of proline/ based on similarity; Biosynthesis/ acquisition of arginine; Biosynthesis/ acquisition of aspartate/ asparagine; Biosynthesis/ acquisition of lysine/ threonine; Biosynthesis/ acquisition of lysine/ threonine/ based on similarity; Biosynthesis/ acquisition of serine/ glycine/ alanine; Biosynthesis/ acquisition of cysteine
